droloxifene
Homo sapiens, Comparative Toxicogenomics Database, MeSH C038345

Droloxifene results in decreased activity of protein:
- CYP1B1, CYP3A4, CYP3A5 (PMID 12419016)

Droloxifene affects the localization of protein:
- PRKCE (PMID 9714066)

Droloxifene binds to protein:
- SHBG (PMID 25349334)
